Pathway diagram of precursor synthesis for protein glycosylation and mevalonate pathway
Hypoxia-elicited impairment of cell wall integrity, glycosylation precursor synthesis, and growth in scaled-up high-cell density fed-batch cultures of Saccharomyces cerevisiae. Juan C. Aon, et al. Microb Cell Fact. 2016;15:142. PMC4986208, F9

Pathway diagram of precursor synthesis for protein glycosylation and mevalonate pathway. Results show increases in upstream intermediates (red arrows) and significant decreases in proximal intermediates (green arrows) between the two scales, 10 and 10,000 L
